1,5-glucarolactone (cpd23489) in ModelSEED biochemistry

formula C6H7O7, charge -1, mass 192.0; SMILES O=C([O-])[C@H]1OC(=O)[C@H](O)[C@@H](O)[C@@H]1O; InChIKey YLKFQNUGXOLRNI-QDQPNEQZSA-M

Synonyms: (2S,3S,4S,5R)-3,4,5-trihydroxy-6-oxotetrahydro-2H-pyran-2-carboxylate; D-glucaro-1,5-lactone; D-glucaro-delta-lactone; D-glucarolactone; delta-glucarolactone; glucaric acid lactone; glucaric lactone; glucaro-1,5-lactone

MetaCyc CPD-12595; ChEBI 83384

Formed in:
- NAD + beta-D-Glucuronic acid <=> NADH + H+ + 1,5-glucarolactone (rxn43934, EC 1.1.1.203)
Consumed in:
- H+ + Sinapoyl-CoA + 1,5-glucarolactone <=> CoA + O-Sinapoylglucarolactone (rxn17455, EC 2.3.1.132)
- 1,5-glucarolactone <=> 1,4-glucarolactone (rxn43756)
- H2O + 1,5-glucarolactone <=> H+ + Glucarate (rxn45339)